Gpx1 (MGI:MGI:104887)
Organism: Mus musculus
Type: Gene Ontology causal activity model

Annotated activities:
- Gpx1 has glutathione peroxidase activity; occurs in lung [mutant phenotype: PMID 9386101]
- Gpx1 has glutathione peroxidase activity; occurs in colon [mutant phenotype: PMID 11518697]
- Gpx1 has glutathione peroxidase activity; occurs in lens [mutant phenotype: PMID 11311045]
- Gpx1 has glutathione peroxidase activity; occurs in brain [mutant phenotype: PMID 10915565, PMID 15182862, PMID 9386101]
- Gpx1 has glutathione peroxidase activity; occurs in liver [mutant phenotype: PMID 11893559, PMID 15182862, PMID 9386101]
- Gpx1 has glutathione peroxidase activity; occurs in heart [mutant phenotype: PMID 15182862, PMID 9386101]
- Gpx1 has glutathione peroxidase activity; occurs in jejunum [mutant phenotype: PMID 11518697, PMID 12751789]
- Gpx1 has glutathione peroxidase activity [mutant phenotype: PMID 10490281]
- Gpx1 has glutathione peroxidase activity; occurs in ileum [mutant phenotype: PMID 11518697]
- Gpx1 has glutathione peroxidase activity; occurs in metanephros [mutant phenotype: PMID 9386101]
- Gpx1 acts causally upstream of or within angiogenesis involved in wound healing (results in formation of anatomical entity hindlimb) [mutant phenotype: PMID 16373599]
- Gpx1 acts causally upstream of or within response to hydrogen peroxide [mutant phenotype: PMID 14732290]
- Gpx1 acts causally upstream of or within temperature homeostasis [genetic interaction: PMID 11518697]
- Gpx1 acts causally upstream of or within response to gamma radiation [genetic interaction: PMID 15182862]
- Gpx1 acts causally upstream of or within blood vessel endothelial cell migration (results in movement of endothelial cell) [mutant phenotype: PMID 16373599]
- Gpx1 acts causally upstream of or within response to reactive oxygen species [mutant phenotype: PMID 16373599]
- Gpx1 acts causally upstream of or within myotube differentiation [mutant phenotype: PMID 16962942]
- Gpx1 acts causally upstream of or within intrinsic apoptotic signaling pathway in response to oxidative stress [mutant phenotype: PMID 15663476]
- Gpx1 acts causally upstream of or within skeletal muscle tissue regeneration [mutant phenotype: PMID 16962942]
- Gpx1 acts causally upstream of or within hydrogen peroxide catabolic process [mutant phenotype: PMID 9788901]
- Gpx1 acts causally upstream of or within triglyceride metabolic process (occurs in plasma) [mutant phenotype: PMID 12117267]
- Gpx1 acts causally upstream of or within biological process involved in interaction with symbiont [genetic interaction: PMID 12751789]
- Gpx1 acts causally upstream of or within fat cell differentiation (results in acquisition of features of myoblast) [mutant phenotype: PMID 16962942]
- Gpx1 acts causally upstream of or within response to reactive oxygen species (occurs in skeletal musculature; occurs in skeletal muscle myoblast) [mutant phenotype: PMID 17145560]
- Gpx1 acts causally upstream of or within response to oxidative stress [genetic interaction: PMID 15182862]
- Gpx1 acts causally upstream of or within apoptotic process (occurs in myoblast) [mutant phenotype: PMID 16962942]
- Gpx1 acts causally upstream of or within response to toxic substance [mutant phenotype: PMID 10627575]
- Gpx1 acts causally upstream of or within vasodilation [mutant phenotype: PMID 12196344]
- Gpx1 acts causally upstream of or within protein oxidation (occurs in liver) [mutant phenotype: PMID 10428770]
- Gpx1 acts causally upstream of or within response to wounding [mutant phenotype: PMID 11579147]
- Gpx1 acts causally upstream of or within response to xenobiotic stimulus [mutant phenotype: PMID 10915565]
- Gpx1 acts causally upstream of or within heart contraction [mutant phenotype: PMID 12196344]
- Gpx1 acts causally upstream of or within sensory perception of sound [mutant phenotype: PMID 11545230]
- Gpx1 acts causally upstream of or within negative regulation of inflammatory response to antigenic stimulus [genetic interaction: PMID 12751789]
- Gpx1 acts causally upstream of or within cell population proliferation (acts on population of fibroblast) [mutant phenotype: PMID 14732290]
- Gpx1 acts causally upstream of or within positive regulation of phosphatidylinositol 3-kinase/protein kinase B signal transduction [mutant phenotype: PMID 15663476]
- Gpx1 acts causally upstream of or within response to reactive oxygen species (occurs in myoblast) [mutant phenotype: PMID 16962942]
- Gpx1 acts causally upstream of or within endothelial cell development [mutant phenotype: PMID 16373599]
- Gpx1 acts causally upstream of or within myoblast proliferation [mutant phenotype: PMID 12368211]
- Gpx1 acts causally upstream of or within hydrogen peroxide catabolic process (occurs in liver) [mutant phenotype: PMID 10754271]
- Gpx1 acts causally upstream of or within negative regulation of oxidative stress-induced intrinsic apoptotic signaling pathway [mutant phenotype: PMID 16373599]
- Gpx1 acts causally upstream of or within response to symbiotic bacterium [genetic interaction: PMID 12751789]
- Gpx1 acts causally upstream of or within neuron apoptotic process (occurs in brain) [mutant phenotype: PMID 11579147]
- Gpx1 acts causally upstream of or within response to reactive oxygen species (occurs in brain) [mutant phenotype: PMID 10915565]
- Gpx1 acts causally upstream of or within response to hydroperoxide [mutant phenotype: PMID 16723478]
- Gpx1 acts causally upstream of or within lipid metabolic process [mutant phenotype: PMID 10754271]
- Gpx1 acts causally upstream of or within hydrogen peroxide catabolic process (occurs in brain) [mutant phenotype: PMID 10915565]
- Gpx1 acts causally upstream of or within skeletal muscle fiber development (occurs in hindlimb musculature) [mutant phenotype: PMID 16962942]
Other statements:
- Gpx1 (located in mitochondrion (part of brain)) [high throughput direct assay: PMID 14651853]
- Gpx1 (located in mitochondrion (part of heart)) [high throughput direct assay: PMID 14651853]
- Gpx1 (located in mitochondrion (part of liver)) [high throughput direct assay: PMID 14651853]
- Gpx1 (located in mitochondrion (part of liver)) [mutant phenotype: PMID 10754271]
- Gpx1 (located in mitochondrion (part of metanephros)) [high throughput direct assay: PMID 14651853]
- Gpx1 (located in mitochondrion) [high throughput direct assay: PMID 18614015]